Relations of Homo sapiens EFEMP1 in Comparative Toxicogenomics Database, through Pathway Commons
Gene-to-gene relations here were derived automatically, often by joining two papers through a shared chemical. They need not mean that one gene acts on the other.

EFEMP1 has its expression controlled by IFNG; INS [PMID 28628672]; NOG [PMID 27188386].
EFEMP1 has its state changed by AQP7 [PMID 11972053, 22872678]; AQP9 [PMID 11972053, 19341753, 22872678]; AS3MT [PMID 22872678, 28537708]; CTSL [PMID 22872678, 23968587]; GSTO1 [PMID 16930657, 22872678]; PNP [PMID 12928150, 19248796, 22872678]; PPP1R15A [PMID 22872678]; SLCO1B1 [PMID 16479312, 22872678].
EFEMP1 is affected by 17beta-estradiol [PMID 19619570, 20660070, 20823114, 21185374]; 2,2',4,4'-Tetrabromodiphenyl ether [PMID 31675489]; 2,3,7,8-tetrachlorodibenzodioxine [PMID 12377990, 19619570, 19770486, 22808131]; 2,4-dibromophenyl 2,4,6-tribromophenyl ether [PMID 31675489]; 3,4-dichloroaniline [PMID 24172598]; 3-isobutyl-1-methyl-7H-xanthine [PMID 28628672]; 4,4'-sulfonyldiphenol [PMID 28628672]; 5-aza-2'-deoxycytidine [PMID 17671114]; 5-fluorouracil [PMID 24737281]; 6alpha-methylprednisolone [PMID 19192274]; Archazolid B [PMID 25218289]; CGP 52608 [PMID 28238834]; Copper [PMID 20971185, 24690739]; Dasatinib [PMID 20579391]; Enterolactone [PMID 19167446]; Lactic Acid [PMID 30851411]; Resveratrol [PMID 23557933, 24802182]; acrolein [PMID 32699268, 32845096]; aldehyde [PMID 25014914]; all-trans-retinoic acid [PMID 21934132, 23830798]; alpha-pinene [PMID 32699268]; aristolochic acid A [PMID 33212167]; arsenite(3-) [PMID 22872678]; azathioprine [PMID 19192274]; benzo[a]pyrene [PMID 27901495, 32234424].
EFEMP1 is affected by beta-naphthoflavone [PMID 32858204]; bisphenol A [PMID 28505145, 31601247]; bucladesine [PMID 20823114]; butan-1-ol [PMID 29432896]; butanal [PMID 26079696]; cisplatin [PMID 20705681]; cobalt dichloride [PMID 19320972, 19376846, 22079246]; copper(II) oxide [PMID 22077320]; cosmetic [PMID 33325755]; coumestrol [PMID 19167446]; crocidolite asbestos [PMID 29553831]; decabromodiphenyl ether [PMID 31675489]; dexamethasone [PMID 25047013, 28628672]; diallyl trisulfide [PMID 34995734]; disulfiram [PMID 24690739]; dorsomorphin [PMID 27188386]; doxorubicin [PMID 29803840, 30031762]; ethanol [PMID 29432896]; flame retardant [PMID 33325755]; indometacin [PMID 28628672]; lucanthone [PMID 21148553]; medroxyprogesterone acetate [PMID 20823114]; methotrexate [PMID 19192274]; ochratoxin A [PMID 30559759]; ozone [PMID 32699268, 32845096].
EFEMP1 is affected by paclitaxel [PMID 20705681]; pentanal [PMID 26079696]; perfluorooctanoic acid [PMID 33325755]; phenobarbital [PMID 19159669, 23091169]; phenylmercury acetate [PMID 26272509, 27188386]; phytoestrogen [PMID 33325755]; plasticiser [PMID 33325755]; prednisolone [PMID 19192274]; progesterone [PMID 20660070]; propanal [PMID 26079696]; quercetin [PMID 15309432]; raloxifene hydrochloride [PMID 14699072, 21185374]; silicon dioxide [PMID 25895662]; sodium aurothiomalate [PMID 19192274]; sunitinib [PMID 31533062]; tamoxifen [PMID 14699072]; temozolomide [PMID 31758290]; tert-butyl hydroperoxide [PMID 15336504]; trichostatin A [PMID 24935251]; valproic acid [PMID 23179753, 23527032, 24383497, 24896083, 24935251, 25979313 and 5 more]; volatile organic compound [PMID 32699268]; vorinostat [PMID 27188386].
EFEMP1 is in a complex with RORA.